Kinetic measurements of one enzymatic reaction
Acinetobacter calcoaceticus: isocitrate lyase (EC 4.1.3.1), aceA (P28467). Source: Purification and characterization of Acinetobacter calcoaceticus isocitrate lyase (PMID 1938889).
  - forward direction; rate law Ordered Uni-Bi; pH 7.5, 25 °C; concentration(Isocitrate) 0 to 0.002 M, Km(Isocitrate) 4e-05 M
  - forward direction; rate law Noncompetitive product inhibition; pH 7.5, 25 °C; Km(Succinate) 0.0003 M, concentration(Succinate) 0 to 0.0003 M, concentration(Isocitrate) 0.002 M
  - forward direction; rate law Competitive product inhibition; 25 °C; concentration(Glyoxylate) 0 to 0.0006 M, Km(Glyoxylate) 0.000225 M, concentration(Isocitrate) 0.002 M
Escherichia coli: isocitrate lyase (EC 4.1.3.1).
  - forward direction; rate law Noncompetitive product inhibition; pH 7.3, 37 °C; concentration(Succinate) 0.0001 to 0.0012 M, Ki(Succinate) 0.00042 to 0.00048 M
  - forward direction; rate law Competitive product inhibition; pH 7.3, 37 °C; Ki(Glyoxylate) 0.00028 M, concentration(Glyoxylate) 0.0001 to 0.0003 M
Saccharomyces cerevisiae: isocitrate lyase (EC 4.1.3.1), ICL1 (P28240). Source: Purification of isocitrate lyase from Saccharomyces cerevisiae (PMID 3059712).
  - forward direction; cofactor Mg2+; pH 7; concentration(Mg2+) 0.005 M, Km(Isocitrate) 0.0014 M
Zea mays: isocitrate lyase (EC 4.1.3.1). Source: The purification and physicochemical characterization of maize (Zea mays L.) isocitrate lyase (PMID 1637186).
  - forward direction; tissue scutellum; rate law Michaelis-Menten; pH 7.5, 25 °C; Km(Isocitrate) 0.00052 M
  - forward direction; tissue scutellum; rate law Michaelis-Menten; pH 7.5, 25 °C; Km(Isocitrate) 0.00076 M
  - forward direction; tissue scutellum; rate law Michaelis-Menten; pH 7, 25 °C; Km(Isocitrate) 6e-05 M

Reaction: Isocitrate <-> Glyoxylate + Succinate (SABIO-RK)